ATP1B3 (ATPase, Na+/K+ transporting, beta 3 polypeptide)
Signalling relations curated in SPIKE. Organism: Homo sapiens.

- Interacts with: PTP4A3 (Y2H) [PMID 17145710, 17353931]